STC2: pathway-derived functional interactions
Reactome functional interaction network. Organism: Homo sapiens.

STC2 acts on and is acted on by [activation, catalysis, same complex, shared input] FAM20C.
STC2 is acted on by [activation] FAM20A.